Compound: 16beta-Methylpregn-4-ene-3,20-dione
KEGG compound C15265
Also called: 16beta-Methylprogesterone

Properties
Formula: C22H32O2
Exact mass: 328.2402
Mol weight: 328.4883

Cross-references
PubChem: 17396262
ChEBI: 79767
NIKKAJI: J111.650I
